L-kynurenine degradation in Burkholderia pseudomallei (strain 1106a)

Class: Amino-acid degradation

Sub-pathway: L-alanine and anthranilate from L-kynurenine
Step 1 of 1: Kynureninase, gene kynU (BURPS1106A_0896), UniProt A3NS56, EC 3.7.1.3
  L-kynurenine + H2O = anthranilate + L-alanine + H(+) [RHEA:16813]
  3-hydroxy-L-kynurenine + H2O = 3-hydroxyanthranilate + L-alanine + H(+) [RHEA:25143]
  Cofactors: pyridoxal 5'-phosphate
  Function: Catalyzes the cleavage of L-kynurenine (L-Kyn) and L-3-hydroxykynurenine (L-3OHKyn) into anthranilic acid (AA) and 3-hydroxyanthranilic acid (3-OHAA), respectively.
  Evidence for the pathway: by sequence model
